RHEA:66244: IC-asc-C9 + ATP + H(+) = IC-asc-C9-AMP + diphosphate

Participants:
- IC-asc-C9 [icas#10(1−)]: CHEBI:140801; formula C24H32NO7, charge -1; SMILES C[C@H](CCCCCCC(=O)[O-])O[C@@H]1O[C@@H](C)[C@H](OC(=O)c2c[nH]c3ccccc23)C[C@H]1O
- ATP [ATP(4−)]: CHEBI:30616; formula C10H12N5O13P3, charge -4; SMILES Nc1ncnc2c1ncn2[C@@H]1O[C@H](COP(=O)([O-])OP(=O)([O-])OP(=O)([O-])[O-])[C@@H](O)[C@H]1O
- H(+) [hydron]: CHEBI:15378; formula H, charge 1; SMILES [H+]
- IC-asc-C9-AMP [IC-asc-C9-AMP(1−)]: CHEBI:166983; formula C34H44N6O13P, charge -1; SMILES C[C@H](CCCCCCC(=O)OP(=O)([O-])OC[C@H]1O[C@@H](n2cnc3c(N)ncnc32)[C@H](O)[C@@H]1O)O[C@@H]1O[C@@H](C)[C@H](OC(=O)c2c[nH]c3ccccc23)C[C@H]1O
- diphosphate [diphosphate(3−)]: CHEBI:33019; formula HO7P2, charge -3; SMILES O=P([O-])([O-])OP(=O)([O-])O
Reaction SMILES (left to right): C[C@H](CCCCCCC(=O)[O-])O[C@@H]1O[C@@H](C)[C@H](OC(=O)C2=CNC3=C2C=CC=C3)C[C@H]1O.NC1=NC=NC2=C1N=CN2[C@@H]1O[C@H](COP(=O)([O-])OP(=O)([O-])OP(=O)([O-])[O-])[C@@H](O)[C@H]1O.[H+]>>C[C@H](CCCCCCC(=O)OP(=O)([O-])OC[C@H]1O[C@@H](N2C=NC3=C2N=CN=C3N)[C@H](O)[C@@H]1O)O[C@@H]1O[C@@H](C)[C@H](OC(=O)/C2=C/NC3=C2C=CC=C3)C[C@H]1O.O=P([O-])([O-])OP(=O)([O-])O
Status: approved, chemically balanced.
Comment: RHEA:66244 part of RHEA:66240
Specific form of: a carboxylate + ATP + H(+) = an acyl-AMP + diphosphate (RHEA:56896)

Literature: PMID:29863473
